Reaction: GluRS (MNXM1100161) + a tRNAglu (MNXM90886) = Enzyme-ligand complex (MNXM162296)
Not balanced or not checked.
Compounds:
- GluRS (MNXM1100161; sabiorkM:31019)
- a tRNAglu (MNXM90886; metacycM:GLT-tRNAs), C28H34N11O21P3*, charge -3, SMILES [*]OP(=O)([O-])OC[C@H]1O[C@@H](N2C=CC(N)=NC2=O)[C@H](O)[C@@H]1OP(=O)([O-])OC[C@H]1O[C@@H](N2C=CC(N)=NC2=O)[C@H](O)[C@@H]1OP(=O)([O-])OC[C@H]1O[C@@H](N2C=NC3=C(N)N=CN=C32)[C@H](O)[C@@H]1O
- Enzyme-ligand complex (MNXM162296; sabiorkM:29030)

The same reaction in each source database:
- SABIO-RK: tRNA(Glu) + GluRS = Enzyme-ligand complex

Names: glutamate--tRNA ligase
EC numbers: 6.1.1.17 (glutamate--tRNA ligase)
Source identifiers: SABIO-RK 15006
MetaNetX MNXR172796
